1H NMR-Based Metabolomics Investigation of Copper-Laden Rat: A Model of Wilson’s Disease
1H NMR-Based Metabolomics Investigation of Copper-Laden Rat: A Model of Wilson’s Disease. Jingjing Xu, et al. PLoS One. 2015;10(4):e0119654. PMC4388371, F7

Elements in blank box represent the metabolites influenced by copper-laden diet and PA treatment. The elements in green box represent the enzymes involved in the metabolic pathway. The elements in yellow box represent the peripheral pathways that can be associated with the characteristic metabolites.
